isoborneol
Homo sapiens, Comparative Toxicogenomics Database, MeSH C022871

Interactions in context:
- isoborneol inhibits the reaction [CYP2B6 protein results in increased hydrolysis of Bupropion] (PMID 18611395)
- isoborneol promotes the reaction [gamma-Aminobutyric Acid results in increased activity of [GABRA1 protein binds to GABRB2 protein binds to GABRG2 protein]] (PMID 15588619)
- isoborneol inhibits the reaction [UGT2B7 results in increased susceptibility to Clofibric Acid] (PMID 17880178)

Effects on cell and tissue processes:
- isoborneol results in increased regulation of membrane permeability, in Caco-2 Cells (PMID 23691437)
- [isoborneol results in increased regulation of membrane permeability] which results in increased uptake of ginsenoside Re, in Caco-2 Cells (PMID 23691437)
- [isoborneol results in increased regulation of membrane permeability] which results in increased uptake of ginsenoside Rg1, in Caco-2 Cells (PMID 23691437)
- [isoborneol results in increased regulation of membrane permeability] which results in increased uptake of notoginsenoside R1, in Caco-2 Cells (PMID 23691437)
